Sodium-dependent serotonin transporter (SLC6A4, UniProt P31645)

Organism: Homo sapiens

Transport:
Serotonin: Extracellular Space => Neuron; Sodium: Extracellular Space => Neuron; transporter in Neuron, Cell Membrane

Reactions it takes part in:
ATP-binding cassette, sub-family B (MDR/TAP), member 1 => Sodium-dependent noradrenaline transporter + Sodium-dependent serotonin transporter

Function:
Serotonin transporter whose primary function in the central nervous system involves the regulation of serotonergic signaling via transport of serotonin molecules from the synaptic cleft back into the pre-synaptic terminal for re-utilization. Plays a key role in mediating regulation of the availability of serotonin to other receptors of serotonergic systems. Terminates the action of serotonin and recycles it in a sodium-dependent manner.